Candidate Homo sapiens genes, from OCR of the figure and alias matching: LCAT, HLF, LDLR, PPARA, PCSK9, ABCG5, FAS

Caption: The pathway mechanisms underlying CHMs improve lipid metabolism in liver cells.
Paper: The Signaling Pathways Involved in the Antiatherosclerotic Effects Produced by Chinese Herbal Medicines. Li Lu, et al. Biomed Res Int. 2018;2018:5392375. PMC6020658, Figure 3
Pathway figure: Pathway mechanisms underlying CHMs improve lipid metabolism in liver cells
